RAF
Drosophila melanogaster, iPTMnet

Note: the organism is that of the substrates

Substrates (phosphorylation sites) (1):
- Dsor1 (Downstream of raf1): S237 (UniProt); S241 (UniProt); PMID 29433126
